Pathway figure: Parkin/PINK1-mediated pathway in stimulation of autophagy in PD
Paper: Teaching the basics of repurposing mitochondria-targeted drugs: From Parkinson's disease to cancer and back to Parkinson's disease. Balaraman Kalyanaraman. Redox Biol. 2020 Sep;36:101665. PMC7426584, F13
Text mining of the figure suggests these Homo sapiens genes: MAP1LC3A, GTF2H1, SQSTM1, KHDRBS1, NUP62, DCTN4, PINK1

Caption: Parkin/PINK1-mediated pathway in stimulation of autophagy in PD. Mitophagy activated by mitochondria-targeted drugs decreases the mitochondrial membrane potential. PINK1, which normally is processed by mitochondrial peptidase, accumulates at the outer mitochondrial membrane and triggers the recruitment of Parkin, which initiates the autophagic machinery. Adapted from Molecular and Cellular Neuroscience, 55, Vries RLA, Przedborski S. Mitophagy and Parkinson's Disease: Be Eaten to Stay Healthy, 37–43, Copyright 2013, with permission from Elsevier.
